A compound

## Properties
Formula: C11H15NO9P
Exact mass: 336.0484
Mol weight: 336.21

## Reactions
this compound + Diphosphate + ADP + Orthophosphate <=> Nicotinate + 5-Phospho-alpha-D-ribose 1-diphosphate + ATP + H2O + H+ (R01724, EC 6.3.4.21)
Nicotinamide D-ribonucleotide + H2O <=> this compound + Ammonia (R02322, EC 3.5.1.42)
Deamino-NAD+ + H2O <=> AMP + this compound (R03004, EC 3.6.1.22, 3.6.1.9)
ATP + this compound <=> Diphosphate + Deamino-NAD+ (R03005, EC 2.7.7.1, 2.7.7.18)
this compound + H2O <=> Nicotinate D-ribonucleoside + Orthophosphate (R03346, EC 3.1.3.5, 3.1.3.-)
this compound + ADP <=> Nicotinate D-ribonucleoside + ATP (R03347, EC 2.7.1.173)
this compound + Diphosphate + CO2 <=> Quinolinate + 5-Phospho-alpha-D-ribose 1-diphosphate (R03348, EC 2.4.2.19)
this compound + Dimethylbenzimidazole <=> Nicotinate + N1-(5-Phospho-alpha-D-ribosyl)-5,6-dimethylbenzimidazole + H+ (R04148, EC 2.4.2.21)
this compound + Phenol <=> Nicotinate + Phenyl 5-phospho-alpha-D-ribofuranoside + H+ (R10608, EC 2.4.2.55)

## Pathways
Nicotinate and nicotinamide metabolism (map00760)
Metabolic pathways (map01100)
Biosynthesis of cofactors (map01240)

## Modules
NAD biosynthesis, aspartate => quinolinate => NAD (M00115)
NAD biosynthesis, tryptophan => quinolinate => NAD (M00912)

## Classification
Phytochemical compounds > Alkaloids > Alkaloids derived from nicotinic acid > Pyridine alkaloids

The compound described above: Nicotinate D-ribonucleotide
KEGG compound C01185
Also called: beta-Nicotinate D-ribonucleotide; Nicotinate ribonucleotide; Nicotinic acid ribonucleotide

## Cross-references
PubChem: 4411
KNApSAcK: C00007447
PDB-CCD: NCN[PDBj]
NIKKAJI: J1.028.429E
